L-proline biosynthesis in Cutibacterium acnes (strain DSM 16379 / KPA171202) (Propionibacterium acnes)

Class: Amino-acid biosynthesis

Sub-pathway: L-glutamate 5-semialdehyde from L-glutamate
Step 1 of 2: Glutamate 5-kinase, gene proB (PPA0834), UniProt Q6A9H7, EC 2.7.2.11
  L-glutamate + ATP = L-glutamyl 5-phosphate + ADP [RHEA:14877]
  Location: Cytoplasm
  Evidence for the pathway: by sequence model
Step 2 of 2: Gamma-glutamyl phosphate reductase, gene proA (PPA0835), UniProt Q6A9H6, EC 1.2.1.41
  L-glutamate 5-semialdehyde + phosphate + NADP(+) = L-glutamyl 5-phosphate + NADPH + H(+) [RHEA:19541]
  Location: Cytoplasm
  Evidence for the pathway: by sequence model
